Reaction: 2 H(+) (MNXM1) + (Z)-4-(2-hydroxy-5-sulfonatophenyl)-2-oxobut-3-enoate (MNXM6565) = 1,2-Dihydroxynaphthalene-6-sulfonate (MNXM32156) + O2 (MNXM735438)
Mass and charge balanced.
Compounds:
- H(+) (MNXM1; mnx:PROTON), H, charge 1, SMILES [H+]
- (Z)-4-(2-hydroxy-5-sulfonatophenyl)-2-oxobut-3-enoate (MNXM6565; chebi:18814), C10H6O7S, charge -2, SMILES O=C([O-])C(=O)/C=C\C1=CC(S(=O)(=O)[O-])=CC=C1O
- 1,2-Dihydroxynaphthalene-6-sulfonate (MNXM32156; keggC:C16196), C10H8O5S, charge 0, SMILES O=S(=O)(O)C1=CC=C2C(=C1)C=CC(O)=C2O
- O2 (MNXM735438; chebi:15379), O2, charge 0, SMILES O=O

The same reaction in each source database:
- KEGG: 1,2-Dihydroxynaphthalene-6-sulfonate + Oxygen <=> (Z)-4-(2-Hydroxy-5-sulfonatophenyl)-2-oxo-3-butenoate
- ModelSEED: O2 + 1,2-Dihydroxynaphthalene-6-sulfonate = H+ + (Z)-4-(2-Hydroxy-5-sulfonatophenyl)-2-oxo-3-butenoate

Names: R07684
EC numbers: 1.13.11.-
Source identifiers: KEGG R07684, ModelSEED rxn07498
MetaNetX MNXR111277
